3,4-Didehydroadipyl-CoA (cpd20930) in ModelSEED biochemistry

formula C27H37N7O19P3S, charge -5, mass 893.0; SMILES CC(C)(COP(=O)([O-])OP(=O)([O-])OC[C@H]1O[C@@H](n2cnc3c(N)ncnc32)[C@H](O)[C@@H]1OP(=O)([O-])[O-])[C@@H](O)C(=O)NCCC(=O)NCCSC(=O)C/C=C\CC(=O)[O-]; InChIKey VYSXESTVCZRDBA-LNGKRSAJSA-I

Synonyms: 3'-phosphonatoadenosine 5'-{3-[(3R)-4-({3-[(2-{[(3Z)-5-carboxylatopent-3-enoyl]sulfanyl}ethyl)amino]-3-oxopropyl}amino)-3-hydroxy-2,2-dimethyl-4-oxobutyl] diphosphate}; cis-3,4-dehydroadipyl-CoA; cis-3,4-Dehydroadipyl-CoA

KEGG C19682; MetaCyc CIS-34-DEHYDROADIPYL-COA; ChEBI 58786

Formed in:
- H2O + NADP + 3,4-Didehydroadipyl-CoA semialdehyde => NADPH + 2 H+ + 3,4-Didehydroadipyl-CoA (rxn16398, EC 1.2.1.77)
- H2O + NADP + 3,4-dehydroadipyl-CoA semialdehyde => NADPH + 2 H+ + 3,4-Didehydroadipyl-CoA (rxn21354, EC 1.2.1.77)
Consumed in:
- 3,4-Didehydroadipyl-CoA <=> trans-2,3-dehydroadipyl-coA (rxn23788)